Regulon: TPP regulon
Species: Desulfuromonas acetoxidans DSM 684
Database: RegPrecise 3
Biological process: Thiamine biosynthesis
Effector: Thiamine pyrophosphate
Regulator family: RF00059
Regulog: TPP - Desulfuromonadales
Regulator type: RNA regulatory element
Size: 7 genes in 2 operons
Method: comparative genomics reconstruction; positions are relative to the first gene's start codon

Regulated operons:
- thiF-thiS-thiG-thiH-thiE. Element: TGAAAAGCCCTGGGG... at -180 (score 69). Genes: thiF (Dace_1222): Sulfur carrier protein adenylyltransferase ThiF; thiS (Dace_1221): Thiamine biosynthesis protein ThiS; thiG (Dace_1220): Thiazole synthase; thiH (Dace_1219): Thiazole biosynthesis ThiH; thiE (Dace_1218): Thiamine monophosphate synthase.
- thiED-thiC. Element: ATGGCTGCTGGGGGA... at -105 (score 68.3). Genes: thiED (Dace_0922): Thiamin-phosphate pyrophosphorylase (EC 2.5.1.3) / Phosphomethylpyrimidine kinase (EC 2.7.4.7); thiC (Dace_0923): Thiamin biosynthesis protein ThiC.
